Pathway figure: Mitochondria in Physiology of Chondrocytes and Diseases of Osteoarthritis and Rheumatoid Arthritis
Paper: Role of Mitochondria in Physiology of Chondrocytes and Diseases of Osteoarthritis and Rheumatoid Arthritis. Shiyi Kan, et al. Cartilage. 2021 Dec;13(2 Suppl):1102S-1121S. PMC8804744, F3
Possible Homo sapiens genes, matched automatically to the figure's text: EGF, IL1B, BAX

Caption: Schematic diagram of mitochondrial function of chondrocyte in OA. Cytokines and other stimuli mainly lead to chondrocytes apoptosis through mitochondrial apoptosis pathway. The key chondrocyte signal transduction pathways include the JNK pathway, the PI-3K/Akt pathway, the NF-κB pathway, and the p38/MAPK pathway. Phosphorylation and inactivation of the anti-apoptotic protein Bcl-2 could suppress its anti-apoptotic activity and induce the escape of Cyto c. The JNK and NF-κB pathways promote p53 to upregulate pro-apoptotic genes such as Bax and Bim. The aggregations of these pro-apoptotic molecules and pro-inflammatory cytokines further impair mitochondrial integrity. Compared with normal chondrocytes, the MRC of OA chondrocytes showed that the activity of complexes I, II, and III and ΔΨm were significantly decreased. Inhibition of MRC can lead to insufficient electron transport, causing a decrease in ATP production. Mitochondrial damage not only reduces the efficiency of bioenergy production, but also increases the ROS production. Antioxidant defense system cannot eliminate excessive ROS and lead to oxidative stress. Then, oxidative stress interferes with cell regulation mechanism and further causes cell apoptosis. Excessive mtROS also increases the risk of mtDNA mutations and ATP synthesis disorders, which deteriorating mitochondrial dysfunction. At the same time, mitochondrial dysfunction disrupts Ca2+ homeostasis. Excessive accumulation of Ca2+ leads to the opening of mitochondrial PTP and the damage of mitochondrial membrane structure. The entry of H2O molecules into the mitochondria leads to an increase in mitochondrial mass, which ultimately results in the swelling and the degradation of mitochondria. In damaged mitochondria, pro-apoptotic cytokines such as Cyto c escape from the mitochondrial intermembrane space via membrane pore proteins and bind to cytoplasmic scaffolding protein Apaf-1 to activate protease 9 and 3. Pro-apoptotic proteins induce the occurrence of the mitochondrial-mediated apoptosis pathway. Finally, chondrocyte apoptosis promotes the occurrence of OA. OA = osteoarthritis; JNK = c-Jun N-terminal kinase; PI-3K/Akt = phosphatidylinositol-3-kinase-protein kinase B; NF-κB = nuclear factor-κB; MAPK = mitogen-activated protein kinase; Bcl-2 = B-cell leukemia/lymphoma-2; Bax = Bcl-2-associated X protein; Bim = Bcl-2 interacting mediator of cell death; MRC = mitochondrial respiratory chain; ΔΨm = mitochondrial membrane potential; ATP = adenosine triphosphate; ROS = reactive oxygen species; mtROS = mitochondrial reactive oxygen species; mtDNA = mitochondrial deoxyribonucleic acid; PTP = permeability transition pores; Cyto c = cytochrome c; Apaf-1 = apoptotic protease activating factor-1; AIF = apoptosis-inducing factor; Smac = second mitochondrial-derived activator of caspases; MMPs = matrix metalloproteinases.
